Small-molecule compounds acting on a therapeutic target, VCAN, to regulate tumor cell growth, differentiation, and proliferation via the MAPK signaling pathway
Comprehensive characterization of respiratory genes based on a computational framework in pan-cancer to develop stratified treatment strategies. Caiyu Zhang, et al. PLoS Comput Biol. 2025 Apr;21(4). PMC11981224, F7

Schematic representation of small-molecule compounds acting on a therapeutic target, VCAN, to regulate tumor cell growth, differentiation, and proliferation via the MAPK signaling pathway

Candidate Homo sapiens genes, from OCR of the figure and alias matching: VCAN, KRAS, HRAS, NRAS, ZHX2, ARAF, BRAF, RAF1, MTG1, MAP2K7, MAP2K1, MAP2K2, EPHB2, MAPK1, MAPK3
